MNXR171956: reaction in the MetaNetX namespace

Reaction: 7-cyano-7-carbaguanosine(15) in tRNA + L-lysine = 7-N-[(5S)-5-amino-5-carboxypentyl]formamidino-7-deazaguanosine(15) in tRNA
Not balanced or not checked.

The same reaction in each source database:
- Rhea 63216: 7-cyano-7-carbaguanosine(15) in tRNA + L-lysine = 7-N-[(5S)-5-amino-5-carboxypentyl]formamidino-7-deazaguanosine(15) in tRNA
